CALCRL (Homo sapiens): relations recorded in Comparative Toxicogenomics Database
This database curates links between chemicals and genes. Its gene-to-gene pairs are inferred by rule, often only because both genes are linked to the same chemical, so the cited papers may not show a direct effect.

CALCRL has its expression controlled by EDN1; NOG [PMID 27188386].
CALCRL is affected by 1-chloro-2,4-dinitrobenzene [PMID 17374397]; 4-\{[(5,5,8,8-tetramethyl-5,6,7,8-tetrahydronaphthalen-2-yl)carbonyl]amino\}benzoic acid [PMID 16982809]; CGP 52608 [PMID 28238834]; N(alpha)-methyl-L-tryptophan [PMID 31054353]; Rosiglitazone [PMID 16982809]; aflatoxin B1 [PMID 27153756]; benzo[a]pyrene [PMID 27901495]; bisphenol A [PMID 20170705, 25181051, 30816183, 32145629, 37244401]; cadmium atom [PMID 21120746]; cobalt dichloride [PMID 19320972]; colforsin daropate hydrochloride [PMID 25194819]; cyclosporin A [PMID 20106945]; dorsomorphin [PMID 27188386]; doxorubicin [PMID 29803840]; entinostat [PMID 27188386]; eugenol [PMID 17374397]; iron dichloride [PMID 35984750]; leflunomide [PMID 28988120]; nickel sulfate [PMID 16780908, 17374397]; paracetamol [PMID 29067470]; perfluorononanoic acid [PMID 25812627]; perfluorooctanoic acid [PMID 25812627]; sodium arsenite [PMID 29301061]; trichostatin A [PMID 24935251, 27188386]; valproic acid [PMID 19101580, 26272509, 27188386, 29154799].
CALCRL is affected by vorinostat [PMID 27188386].
CALCRL is in a complex with RORA.